Ethoxyquin
Homo sapiens, Comparative Toxicogenomics Database, MeSH D005015

Ethoxyquin results in increased expression of mRNA:
- AKR1B10 (PMID 21277289)

Ethoxyquin results in increased activity of protein:
- NR1I2 (PMID 25455453)

Interactions in context:
- NFE2L2 protein promotes the reaction [Ethoxyquin results in increased expression of AKR1B10 mRNA] (PMID 21277289)
- Dihydrotestosterone inhibits the reaction [Ethoxyquin results in increased activity of AR protein] (PMID 15064155)
- Ethoxyquin inhibits the reaction [Dihydrotestosterone results in increased expression of AR mRNA] (PMID 21310686)
- Ethoxyquin binds to and results in increased activity of NR1I2 protein (PMID 21115097)

Effects on cell and tissue processes:
- Ethoxyquin affects ATP biosynthetic process, in HCT116 Cells (PMID 35435491)
- Ethoxyquin metabolite affects ATP biosynthetic process, in HCT116 Cells (PMID 35435491)
